BRAP (BRCA1 associated protein)
Signalling relations curated in SPIKE. Organism: Homo sapiens.

Interacts with: BRCA1 (IP) [PMID 9497340, 16713569]; BRAP [PMID 14724641]; BRAP [PMID 14724641]; RASSF7 [PMID 14724641]; CNKSR1 [PMID 14724641]; HRAS (Y2H) [PMID 17145710]; DDB1 (Y2H) [PMID 10777491, 17145710]